Peptidoglycan biosynthesis in Francisella salina

Class: Cell wall biogenesis

Member: Probable peptidoglycan glycosyltransferase FtsW, gene ftsW (F7308_1793), UniProt F8GAB4, EC 2.4.99.28
  [GlcNAc-(1->4)-Mur2Ac(oyl-L-Ala-gamma-D-Glu-L-Lys-D-Ala-D-Ala)](n)-di-trans,octa-cis-undecaprenyl diphosphate + beta-D-GlcNAc-(1->4)-Mur2Ac(oyl-L-Ala-gamma-D-Glu-L-Lys-D-Ala-D-Ala)-di-trans,octa-cis-undecaprenyl diphosphate = [GlcNAc-(1->4)-Mur2Ac(oyl-L-Ala-gamma-D-Glu-L-Lys-D-Ala-D-Ala)](n+1)-di-trans,octa-cis-undecaprenyl diphosphate + di-trans,octa-cis-undecaprenyl diphosphate + H(+) [RHEA:23708]
  Location: Cell inner membrane; Multi-pass membrane protein
  Function: Peptidoglycan polymerase that is essential for cell division.
  Evidence for the pathway: by sequence model
